Olfr1465 (MGI:MGI:3031299)
Organism: Mus musculus
Type: Gene Ontology causal activity model

Annotated activities:
- Or5b111 acts causally upstream of or within sensory perception of smell [PMID 14611657]
- Or5b111 acts causally upstream of or within G protein-coupled receptor signaling pathway [PMID 14611657]
- Or5b111 has olfactory receptor activity [PMID 14611657]
Other statements:
- Or5b111 (located in membrane) [PMID 14611657]